MNXR146855: reaction in the MetaNetX namespace

Reaction: 2 Vitamin B12r (MNXM1104738) + 3 H(+) (MNXM1) + NADP(+) (MNXM5) + 2 H2O (WATER) = 2 aquacob(III)alamin (MNXM1106042) + NADPH (MNXM738702)
Mass and charge balanced.
EC numbers: 1.16.1.5 (Deleted entry)

The same reaction in each source database:
- SABIO-RK 12131: H+ + NADPH + 2 Hydroxycobalamin = 2 H2O + NADP+ + 2 Cob(II)alamin
- SABIO-RK 687: H+ + NADPH + 2 Aquacob(III)alamin = 2 H2O + NADP+ + 2 Cob(II)alamin
